Itaconyl-CoA
KEGG compound C00531

## Properties
* Formula: C26H40N7O19P3S
* Exact mass: 879.1313
* Mol weight: 879.62

## Reactions
* ATP + Itaconate + CoA <=> ADP + Orthophosphate + Itaconyl-CoA (R02404, EC 6.2.1.5)
* GTP + Itaconate + CoA <=> GDP + Orthophosphate + Itaconyl-CoA (R02405, EC 6.2.1.4)
* ITP + Itaconate + CoA <=> IDP + Orthophosphate + Itaconyl-CoA (R02406, EC 6.2.1.4)
* Succinyl-CoA + Itaconate <=> Succinate + Itaconyl-CoA (R02407, EC 2.8.3.-)
* Citramalyl-CoA <=> Itaconyl-CoA + H2O (R02490, EC 4.2.1.56)
* (3S)-Citramalyl-CoA <=> Itaconyl-CoA + H2O (R02491, EC 4.2.1.56)
* Acetyl-CoA + Itaconate <=> Acetate + Itaconyl-CoA (R10600, EC 2.8.3.-)

## Pathways
* C5-Branched dibasic acid metabolism (map00660)
* Metabolic pathways (map01100)

## Classification
* Lipids > FA  Fatty acyls > FA07 Fatty esters > FA0705 Fatty acyl CoAs

## Cross-references
* PubChem: 3813
* ChEBI: 15528
* LIPIDMAPS: LMFA07050337
* J-GLOBAL: J2.729.652A
